Protein: HIF1AN (hypoxia inducible factor 1 subunit alpha inhibitor)
Species: Homo sapiens
Database: PhosphoSitePlus regulatory sites
Protein type: EC 1.14.11.30; EC 1.14.11.n4; Oxidoreductase
UniProt: Q9NWT6

Modified sites with a known effect (1):
- K75 sumoylation: NLVYPALkWDLEYLQ | function: activity, induced; intracellular localization | process: transcription, induced | note: induces HIF1A activity | PMID 29371964
